Organism: Oryza sativa

Steps:

1. glutamate synthase (NADPH)
L-Gln + 2OG + NADPH + H+ => 2 L-Glu + NADP+
Compartment: plastid stroma
Catalyst: glutamate synthase (NADPH) [cytosol], glutamate synthase (NADPH) activity (EC 1.4.1.13)
L-glutamine is converted to L-glutamate by enzymatic activity of glutamate synthase (NADPH).
Where:
  L-Gln = L-glutamine zwitterion
  2OG = 2-oxoglutarate(2-)
  L-Glu = L-glutamate(1-)
  glutamate synthase (NADPH) = any of hydroxyacid oxidase 1 (LOC_OS07G42440.1) (GLO4), hydroxyacid oxidase 1 (LOC_OS04G53214.1) (GLO2), hydroxyacid oxidase 1 (LOC_OS04G53210.1) (GLO3), hydroxyacid oxidase 1 (LOC_OS03G57220.1) (GLO1), hydroxyacid oxidase 1 (LOC_OS07G05820.1) (GLO5)

Members (5): GLO1, GLO2, GLO3, GLO4, GLO5

These steps make up the pathway: Glutamate biosynthesis I
Plant Reactome R-OSA-1119596; GO: L-glutamate biosynthetic process (GO:0097054)

Parent pathway: Amino acid biosynthesis

glutamate biosynthesis I: Amido group transfer to alpha-ketoglutarate to yield 2 glutamate molecules